Olfr243 (MGI:MGI:3030077)
Organism: Mus musculus
Type: Gene Ontology causal activity model

Annotated activities:
- Or52a20 acts causally upstream of or within sensory perception of smell [PMID 14611657]
- Or52a20 acts causally upstream of or within G protein-coupled receptor signaling pathway [PMID 14611657]
- Or52a20 has olfactory receptor activity [PMID 14611657]
Other statements:
- Or52a20 (located in membrane) [PMID 14611657]